Orc2 associated with MCM8 (Orc2 associated with MCM8 [nucleoplasm])
Signalling relations curated in SPIKE. Organism: Homo sapiens.
Generated from Reactome Orc2_associated_with_MCM8__nucleoplasm_1

- Complex with members: